Pathway: ppGpp biosynthesis
Organism: Yersinia pseudotuberculosis serotype O:1b (strain IP 31758)

Class: Purine metabolism

Sub-pathway: ppGpp from GTP
Step 2 of 2: Guanosine-5'-triphosphate,3'-diphosphate pyrophosphatase, gene gppA (YpsIP31758_0177), UniProt A7FD46, EC 3.6.1.40
  guanosine 3'-diphosphate 5'-triphosphate + H2O = guanosine 3',5'-bis(diphosphate) + phosphate + H(+) [RHEA:13073]
  Function: Catalyzes the conversion of pppGpp to ppGpp. Guanosine pentaphosphate (pppGpp) is a cytoplasmic signaling molecule which together with ppGpp controls the 'stringent response', an adaptive process that allows bacteria to respond to amino acid starvation, resulting in the coordinated regulation of numerous cellular activities.
  Evidence for the pathway: by sequence model
